PE (phosphatidylethanolamine)
Signalling relations curated in SPIKE. Organism: Homo sapiens.

- Member of: LC3-PE (complex); GABARAPL1-PE (complex); GABARAP-PE (complex); GATE-16-PE (complex)
- Upstream: ATG3 activates (+) the regulation of MAP1LC3B by PE, acting on PE [Tanida 2002, PMID 11825910] [Ichimura 2000, PMID 11100732]
- Upstream: Atg5/12 activates (+) PE by physical interaction. Atg5-Atg12 complex is an E3 like in a ubiquitin-like mechanism conjugating Atg8 and PE [Hanada 2007, PMID 17986448]
- Upstream: ATG3 activates (+) the regulation of ATG3 by ATG7, acting on PE [Ichimura 2000, PMID 11100732] [Tanida 2002, PMID 11825910]
- Downstream: PE activates (+) MAP1LC3B by physical interaction [Ichimura 2000, PMID 11100732]